MNXR205289: reaction in the MetaNetX namespace

Reaction: superoxide (MNXM1107906) + (4Z,7Z,10Z,13Z,16Z,19Z)-docosahexaenoate (MNXM7161) = 17-peroxy-docosahexaenoate (MNXM164067)
Not balanced or not checked.
Compounds:
- superoxide (MNXM1107906; chebi:18421), O2, charge -1, SMILES [O][O-]
- (4Z,7Z,10Z,13Z,16Z,19Z)-docosahexaenoate (MNXM7161; chebi:77016), C22H31O2, charge -1, SMILES CC/C=C\C/C=C\C/C=C\C/C=C\C/C=C\C/C=C\CCC(=O)[O-]
- 17-peroxy-docosahexaenoate (MNXM164067; biggM:CE6435), C22H31O4, charge -1, SMILES CC/C=C/CC(/C=C/C=C/C/C=C/C/C=C/C/C=C/CCC(=O)[O-])OO

The same reaction in each source database:
- VMH HMR_1409: h + 17-peroxy-docosahexaenoate => superoxide + cervonic acid, C22:6 n-3
